Pathway figure: Targeting DNA topoisomerase II in cancer chemotherapy
Paper: Targeting DNA topoisomerase II in cancer chemotherapy. John L. Nitiss. Nat Rev Cancer. ;9(5):338-350. PMC2748742, F1
Candidate Homo sapiens genes, from OCR of the figure and alias matching: WDTC1

Caption: Top2 can be inhibited at several different points in the enzyme reaction cycle, which can generate different biochemical and cellular consequences. One simple mode of inhibition is to inhibit a step early in the enzyme reaction cycle. For example, competitive inhibitors of ATP binding prevent strand passage, and do not generate enzyme mediated DNA damage. While agents such as novobiocin and coumermycin (not shown on the figure) inhibit both prokaryotic and eukaryotic Top2s, they are either less potent as well as relatively nonspecific (e.g., novobiocin) or are poorly taken up by mammalian cells (e.g., coumermycin). Similar effects would occur with inhibitors that prevent the binding of Top2 to DNA such as aclarubicin. Agents that prevent DNA cleavage by Top2, such as merbarone would also be expected to act as simple catalytic inhibitors. While merbarone clearly prevents DNA cleavage by Top2, merbarone clearly affects other targets besides Top2. A second mode of inhibition is blocking the catalytic cycle after DNA is cleaved but prior to DNA religation. This mode of inhibition occurs for most currently used Top2 targeting agents including anthracyclines and epipodophyllotoxins, as well as for agents that target prokaryotic type II topoisomerases. These agents prevent enzyme turnover, and therefore greatly inhibit the enzyme catalytic activity, however, the clearest effect is the generation of high levels of Top2:DNA covalent complexes. Therefore, these inhibitors generate DNA damage, and interfere with many DNA metabolic events such as transcription and replication. Since agents of this class convert Top2 into an agent that induces cellular damage, they have been termed topoisomerase poisons. Top2 can be inhibited after strand passage is completed, but prior to ATP hydrolysis and dissociation of N-terminal dimerization. Bisdioxopiperazines such as dexrazoxane (ICRF-187) inhibit both ATP hydrolysis and maintain Top2 as a closed clamp . As is the case with Top2 poisons, bisdioxopiperazines inhibit Top2 catalytic activity mainly by blocking enzyme turnover. Although these agents are frequently termed catalytic inhibitors, they leave Top2 trapped on DNA, and may interfere with DNA metabolism in ways distinct from the inhibitors described in pathway (A). Nonetheless, since bisdioxopiperazines are relatively specific for Top2, they are the most commonly used catalytic inhibitors of Top2 in mammalian cells .
